Data on one enzyme class from the literature (BRENDA) (part 8 of 8)
Reaction: ATP + H2O + 4 H+[side 1] = ADP + phosphate + 4 H+[side 2]

Kowalski-Chauvel, A.; Najib, S.; Tikhonova, I.G.; Huc, L.; Lopez, F.; Martinez, L.O.; Cohen-Jonathan-Moyal, E.; Ferrand, A.; Seva, C. Identification of the F1-ATPase at the cell surface of colonic epithelial cells: role in mediating cell proliferation (2012), J. Biol. Chem., 287, 41458-41468.
Organisms: Homo sapiens
Natural substrates and products: ATP + H2O + H+/in -> ADP + phosphate + H+/out
Function: physiological function (F1-ATPase serves as a receptor for a gastrointestinal peptide mediating cell growth)
Localisation: plasma membrane
Source tissue: Caco-2 cell; colonic epithelial cell; HCT-116 cell; HT-29 cell

Shah, N.B.; Hutcheon, M.L.; Haarer, B.K.; Duncan, T.M. F1-ATPase of Escherichia coli: the epsilon-inhibited state forms after ATP hydrolysis, is distinct from the ADP-inhibited state, and responds dynamically to catalytic site ligands (2013), J. Biol. Chem., 288, 9383-9395.
Organisms: Escherichia coli
Natural substrates and products: ATP + H2O + H+/in -> ADP + phosphate + H+/out
Inhibitors (-): ADP; azide; the enzyme is autoinhibited by the subunit epsilon C-terminal domain. Nucleotide hydrolysis is required to form the epsilon-inhibited state
Cloning: expressed in Escherichia coli BL21 strain T7 Express lysY
Purification: Talon resin column chromatography and Sephacryl S100 gel filtration

Watanabe, R.; Matsukage, Y.; Yukawa, A.; Tabata, K.V.; Noji, H. Robustness of the rotary catalysis mechanism of F1-ATPase (2014), J. Biol. Chem., 289, 19331-19340.
Organisms: Bacillus sp. (in: Bacteria), Bacillus sp. (in: Bacteria) PS3
Natural substrates and products: ATP + H2O + H+/in -> ADP + phosphate + H+/out [Bacillus sp. (in: Bacteria), Bacillus sp. (in: Bacteria) PS3]
kcat: 0.0093 s-1 for ATP (mutant enzyme E190Q, at 25°C, pH not specified in the publication) [Bacillus sp. (in: Bacteria)]; 0.028 s-1 for ATP (mutant enzyme K164A, at 25°C, pH not specified in the publication) [Bacillus sp. (in: Bacteria)]; 0.13 s-1 for ATP (mutant enzyme E190A, at 25°C, pH not specified in the publication) [Bacillus sp. (in: Bacteria)]; 0.41 s-1 for ATP (mutant enzyme R364A, at 25°C, pH not specified in the publication) [Bacillus sp. (in: Bacteria)]; 390 s-1 for ATP (wild type enzyme, at 25°C, pH not specified in the publication) [Bacillus sp. (in: Bacteria)]
Variants: E190A (the mutant shows strongly reduced turnover number compared to the wild type enzyme) [Bacillus sp. (in: Bacteria)]; E190Q (the mutant shows strongly reduced turnover number compared to the wild type enzyme) [Bacillus sp. (in: Bacteria)]; K164A (the mutant shows strongly reduced turnover number compared to the wild type enzyme) [Bacillus sp. (in: Bacteria)]; R364A (the mutant shows strongly reduced turnover number compared to the wild type enzyme) [Bacillus sp. (in: Bacteria)]

Martin, J.; Hudson, J.; Hornung, T.; Frasch, W.D. Fo-driven rotation in the ATP synthase direction against the force of F1 ATPase in the FoF1 ATP synthase (2015), J. Biol. Chem., 290, 10717-10728.
Organisms: Escherichia coli
Natural substrates and products: ATP + H2O + H+/in -> ADP + phosphate + H+/out
Variants: E196L (the mutation decreases ATP synthase activity 15fold); E196Q (the mutation decreases ATP synthase activity 4.7fold); R50L (the mutation decreases ATP synthase activity 11fold)

Skodova-Sverakova, I.; Horvath, A.; Maslov, D.A. Identification of the mitochondrially encoded subunit 6 of F1FO ATPase in Trypanosoma brucei (2015), Mol. Biochem. Parasitol., 201, 135-138.
Organisms: Trypanosoma brucei, Trypanosoma brucei 29-13
Natural substrates and products: ATP + H2O + H+/in -> ADP + phosphate + H+/out [Trypanosoma brucei, Trypanosoma brucei 29-13]
Localisation: mitochondrion [Trypanosoma brucei]

Nam, K.; Pu, J.; Karplus, M. Trapping the ATP binding state leads to a detailed understanding of the F1-ATPase mechanism (2014), Proc. Natl. Acad. Sci. USA, 111, 17851-17856.
Organisms: Bos taurus
Natural substrates and products: ATP + H2O + H+/in -> ADP + phosphate + H+/out (F1-ATPase is a motor protein that converts the free energy of binding of ATP and its hydrolysis products ADP and phosphate into a mechanical force for gamma-subunit rotation)

Watanabe, R.; Noji, H. Characterization of the temperature-sensitive reaction of F1-ATPase by using single-molecule manipulation (2014), Sci. Rep., 4, 4962.
Organisms: Bacillus sp. (in: Bacteria), Bacillus sp. (in: Bacteria) PS3
Natural substrates and products: ATP + H2O + H+/in -> ADP + phosphate + H+/out [Bacillus sp. (in: Bacteria), Bacillus sp. (in: Bacteria) PS3]

Ratajczak, R. Structure, function and regulation of the plant vacuolar H+-translocating ATPase (2000), Biochim. Biophys. Acta, 1465, 17-36 .
Organisms: Acer pseudoplatanus, Arabidopsis thaliana, Atriplex nummularia, Beta vulgaris, Daucus carota, Gossypium hirsutum, Helianthus annuus, Hordeum vulgare, Mesembryanthemum crystallinum, Nicotiana tabacum, Solanum lycopersicum, Sorghum bicolor, Sporobolus x townsendii, Vigna radiata
Natural substrates and products: ATP + H2O + H+[side 1] -> ADP + phosphate + H+[side 2] [Beta vulgaris, Hordeum vulgare, Nicotiana tabacum, Arabidopsis thaliana, Vigna radiata, Daucus carota, Solanum lycopersicum, Acer pseudoplatanus, Sorghum bicolor, Helianthus annuus, Gossypium hirsutum, Mesembryanthemum crystallinum, Atriplex nummularia, Sporobolus x townsendii]
Substrates and products: the enzyme shows a nucleotide specificity of ATP >> GTP > NTP [Beta vulgaris, Hordeum vulgare, Nicotiana tabacum, Arabidopsis thaliana, Vigna radiata, Daucus carota, Solanum lycopersicum, Acer pseudoplatanus, Sorghum bicolor, Helianthus annuus, Gossypium hirsutum, Mesembryanthemum crystallinum, Atriplex nummularia, Sporobolus x townsendii]
Metals and ions: Mg2+ (required) [Beta vulgaris, Hordeum vulgare, Nicotiana tabacum, Arabidopsis thaliana, Vigna radiata, Daucus carota, Solanum lycopersicum, Acer pseudoplatanus, Sorghum bicolor, Helianthus annuus, Gossypium hirsutum, Mesembryanthemum crystallinum, Atriplex nummularia, Sporobolus x townsendii]
Inhibitors (-): 7-Chloro-4-nitrobenzo-2-oxa-1,3-diazole [Acer pseudoplatanus, Arabidopsis thaliana, Atriplex nummularia, Beta vulgaris, Daucus carota, Gossypium hirsutum, Helianthus annuus, Hordeum vulgare, Mesembryanthemum crystallinum, Nicotiana tabacum, Solanum lycopersicum, Sorghum bicolor, Sporobolus x townsendii, Vigna radiata]; Fluorescein 5'-isothiocyanate [Acer pseudoplatanus, Arabidopsis thaliana, Atriplex nummularia, Beta vulgaris, Daucus carota, Gossypium hirsutum, Helianthus annuus, Hordeum vulgare, Mesembryanthemum crystallinum, Nicotiana tabacum, Solanum lycopersicum, Sorghum bicolor, Sporobolus x townsendii, Vigna radiata]; N-ethylmaleimide [Acer pseudoplatanus, Arabidopsis thaliana, Atriplex nummularia, Beta vulgaris, Daucus carota, Gossypium hirsutum, Helianthus annuus, Hordeum vulgare, Mesembryanthemum crystallinum, Nicotiana tabacum, Solanum lycopersicum, Sorghum bicolor, Sporobolus x townsendii, Vigna radiata]
Function: physiological function (at the plant vacuole enzyme, the is responsible for energization of transport of ions and metabolites, and thus the enzyme is important as a house-keeping and stress response enzyme) [Daucus carota]; physiological function (at the plant vacuole, the enzyme is responsible for energization of transport of ions and metabolites, and thus the enzyme is important as a house-keeping and stress response enzyme) [Beta vulgaris, Hordeum vulgare, Nicotiana tabacum, Arabidopsis thaliana, Vigna radiata, Solanum lycopersicum, Acer pseudoplatanus, Sorghum bicolor, Helianthus annuus, Gossypium hirsutum, Mesembryanthemum crystallinum, Atriplex nummularia, Sporobolus x townsendii]
Localisation: tonoplast [Beta vulgaris, Hordeum vulgare, Nicotiana tabacum, Arabidopsis thaliana, Vigna radiata, Daucus carota, Solanum lycopersicum, Acer pseudoplatanus, Sorghum bicolor, Helianthus annuus, Gossypium hirsutum, Mesembryanthemum crystallinum, Atriplex nummularia, Sporobolus x townsendii]; vacuole [Beta vulgaris, Hordeum vulgare, Nicotiana tabacum, Arabidopsis thaliana, Vigna radiata, Daucus carota, Solanum lycopersicum, Acer pseudoplatanus, Sorghum bicolor, Helianthus annuus, Gossypium hirsutum, Mesembryanthemum crystallinum, Atriplex nummularia, Sporobolus x townsendii]
Subunits: x * 68500, catalytic subunit A, calculated from amino acid sequence [Mesembryanthemum crystallinum]

Zharova, T.V.; Vinogradov, A.D. Functional heterogeneity of FoF1H+-ATPase/synthase in coupled Paracoccus denitrificans plasma membranes (2017), Biochim. Biophys. Acta, 1858, 939-944 .
Organisms: Paracoccus denitrificans, Paracoccus denitrificans 1222
Natural substrates and products: ADP + phosphate + 4 H+[side 2] <=> ATP + H2O + 4 H+[side 1] (decreasing pH from 8.0 to 7.0 results in reversible inhibition of hydrolytic activity, whereas ATP synthesis activity is not changed) [Paracoccus denitrificans, Paracoccus denitrificans 1222]; ATP + H2O + 4 H+[side 1] <=> ADP + phosphate + 4 H+[side 2] (decreasing pH from 8.0 to 7.0 results in reversible inhibition of hydrolytic activity, whereas ATP synthesis activity is not changed) [Paracoccus denitrificans, Paracoccus denitrificans 1222]
Inhibitors (-): Venturicidin (noncompetitively inhibits ATP synthesis and coupled ATP hydrolysis) [Paracoccus denitrificans]
Localisation: plasma membrane [Paracoccus denitrificans]

Sielaff, H.; Duncan, T.M.; Boersch, M. The regulatory subunit epsilon in Escherichia coli F0F1-ATP synthase (2018), Biochim. Biophys. Acta, 1859, 775-788 .
Organisms: Escherichia coli
Natural substrates and products: ADP + phosphate + 4 H+[side 2] <=> ATP + H2O + 4 H+[side 1]; ATP + H2O + 4 H+[side 1] <=> ADP + phosphate + 4 H+[side 2]
Function: metabolism (the enzyme uses the proton motive force across the bacterial plasma membrane to drive rotation of the central rotor subunits within a stator subunit complex. Through this mechanical rotation, the rotor coordinates three nucleotide binding sites that sequentially catalyze the synthesis of ATP. Moreover, the enzyme can hydrolyze ATP to turn the rotor in the opposite direction and generate proton motive force)
Localisation: plasma membrane

Esparza-Molto, P.B.; Nuevo-Tapioles, C.; Cuezva, J.M. Regulation of the H+-ATP synthase by IF1 a role in mitohormesis (2017), Cell. Mol. Life Sci., 74, 2151-2166 .
Organisms: Saccharomyces cerevisiae
Natural substrates and products: ATP + H2O + 4 H+[side 1] -> ADP + phosphate + 4 H+[side 2]
Metals and ions: Ca2+ (activates)
Inhibitors (-): 2-hydroxyglutarate; 2-oxoglutarate; ATPase inhibitory factor 1 (physiological inhibitor)
Function: metabolism (the enzyme modulates signaling pathways that activate the mitohormetic response, namely ATP, reactive oxygen species, and target of rapamycin)
Localisation: mitochondrion

Ho, C.L.; Nguyen, P.D.; Harikrishna, J.A.; Rahim, R.A. Sequence analysis and characterization of vacuolar-type H+-ATPase proteolipid transcript from Acanthus ebracteatus Vah1 (2008), DNA Seq., 19, 73-77 .
Organisms: Acanthus ebracteatus, Acanthus ebracteatus Vah1
Natural substrates and products: ATP + H2O + H+[side 1] -> ADP + phosphate + H+[side 2] [Acanthus ebracteatus, Acanthus ebracteatus Vah1]
Localisation: vacuole [Acanthus ebracteatus]
Subunits: x * 16000, proteolipid subunit c of V-ATPase, SDS-PAGE [Acanthus ebracteatus]
Cloning: expressed in Escherichia coli XL1-Blue MRF' cells [Acanthus ebracteatus]

Kish-Trier, E.; Wilkens, S. Interaction of the Thermoplasma acidophilum A1A0-ATP synthase peripheral stalk with the catalytic domain (2009), FEBS Lett., 583, 3121-3126 .
Organisms: Thermoplasma acidophilum
Function: the peripheral stalk of the A1A0-ATP synthase is formed by the heterodimeric EH complex and is part of the stator domain, which counteracts the torque of rotational catalysis. The BNT peptide specifically interacts with 26 residues of the ECT1HCT domain

Zhdanov, A.V.; Andreev, D.E.; Baranov, P.V.; Papkovsky, D.B. Low energy costs of F1Fo ATP synthase reversal in colon carcinoma cells deficient in mitochondrial complex IV (2017), Free Radic. Biol. Med., 106, 184-195 .
Organisms: Homo sapiens
Natural substrates and products: ATP + H2O + 4 H+[side 1] -> ADP + phosphate + 4 H+[side 2]
Function: physiological function (the enzyme can support general mitochondrial and cellular functions, working in extremely efficient energy saving reverse mode and flexibly recruiting free radical detoxication and ATP producing / transporting pathways)
Localisation: mitochondrion
Source tissue: colon carcinoma cell; HCT-116 cell

Mendoza-Hoffmann, F.; Zarco-Zavala, M.; Ortega, R.; Garcia-Trejo, J.J. Control of rotation of the F1FO-ATP synthase nanomotor by an inhibitory alpha-helix from unfolded epsilon or intrinsically disordered zeta and IF(1) proteins (2018), J. Bioenerg. Biomembr., 50, 403-424 .
Organisms: Paracoccus denitrificans
Natural substrates and products: ATP + H2O + 4 H+[side 1] <=> ADP + phosphate + 4 H+[side 2]
Inhibitors (-): F1-ATPase inhibitor
Function: metabolism (in order to synthesize ATP, the enzyme is capable of rotating its central rotor in a reversible manner. In the clockwise direction, it functions as ATP synthase, while in counter clockwise sense it functions as a proton pumping ATPase)

Xu, T.; Forgac, M. Subunit D (Vma8p) of the yeast vacuolar H+-ATPase plays a role in coupling of proton transport and ATP hydrolysis (2000), J. Biol. Chem., 275, 22075-22081 .
Organisms: Saccharomyces cerevisiae, Saccharomyces cerevisiae KHY105
Natural substrates and products: ATP + H2O + H+[side 1] -> ADP + phosphate + H+[side 2] [Saccharomyces cerevisiae, Saccharomyces cerevisiae KHY105]
Substrates and products: subunit D plays an important role in coupling of proton transport and ATP hydrolysis [Saccharomyces cerevisiae, Saccharomyces cerevisiae KHY105]
Variants: D218V (the mutant shows 85% of wild type ATPase activity) [Saccharomyces cerevisiae]; D249G (the mutant shows 64% of wild type ATPase activity) [Saccharomyces cerevisiae]; E220V (the mutant shows 73% of wild type ATPase activity) [Saccharomyces cerevisiae]; G80D (the mutant shows 90% of wild type ATPase activity) [Saccharomyces cerevisiae]; G80D/E220V (the mutant shows 50% of wild type ATPase activity) [Saccharomyces cerevisiae]; G80D/E220V/M221V (the mutant shows 10% of wild type ATPase activity) [Saccharomyces cerevisiae]; G80D/K209E (the double mutant shows increased coupling efficiency of proton transport and ATPase activity) [Saccharomyces cerevisiae]; I188N (the mutant shows 62% of wild type ATPase activity) [Saccharomyces cerevisiae]; I188N/I173N/A232T (the mutant shows 20% of wild type ATPase activity) [Saccharomyces cerevisiae]; I188N/R198G (the mutant shows 15% of wild type ATPase activity) [Saccharomyces cerevisiae]; K209E (the mutant shows 110% of wild type ATPase activity) [Saccharomyces cerevisiae]; K210E (the mutant shows 95% of wild type ATPase activity) [Saccharomyces cerevisiae]; K210E/D218V (the mutant shows 42% of wild type ATPase activity) [Saccharomyces cerevisiae]; L149V (the mutant shows wild type ATPase activity) [Saccharomyces cerevisiae]; L149V/D249G (the mutant shows 55% of wild type ATPase activity) [Saccharomyces cerevisiae]; L149V/E182D/D249G (the mutant shows 35% of wild type ATPase activity) [Saccharomyces cerevisiae]; M221V (the mutant shows 50% of wild type ATPase activity) [Saccharomyces cerevisiae]; M221V (the mutation leads to significant uncoupling of proton transport and ATPase activity) [Saccharomyces cerevisiae]; N100I (the mutant shows 60% of wild type ATPase activity) [Saccharomyces cerevisiae]; P179S (the mutant shows 60% of wild type ATPase activity) [Saccharomyces cerevisiae]; R198G (the mutant shows 96% of wild type ATPase activity) [Saccharomyces cerevisiae]; V104E (the mutant shows wild type ATPase activity) [Saccharomyces cerevisiae]; V71D (the mutant shows 30% of wild type ATPase activity) [Saccharomyces cerevisiae]; V71D/E220V (the mutant shows 20% of wild type ATPase activity) [Saccharomyces cerevisiae]; V71D/E220V (the mutations lead to significant uncoupling of proton transport and ATPase activity) [Saccharomyces cerevisiae]; V71D/E220V/M221V (the mutant shows 7% of wild type ATPase activity) [Saccharomyces cerevisiae]

Crider, B.P.; Xie, X.S. Characterization of the functional coupling of bovine brain vacuolar-type H+-translocating ATPase. Effect of divalent cations, phospholipids, and subunit H (SFD) (2003), J. Biol. Chem., 278, 44281-44288 .
Organisms: Bos taurus
Natural substrates and products: ATP + H2O + H+[side 1] -> ADP + phosphate + H+[side 2]
Metals and ions: Ca2+ (Ca2+ supports ATP hydrolysis but not proton transport activitiy); Mg2+ (Mg2+ supports ATP hydrolysis and proton transport activities)
Inhibitors (-): bafilomycin
Source tissue: brain

Finnigan, G.C.; Cronan, G.E.; Park, H.J.; Srinivasan, S.; Quiocho, F.A.; Stevens, T.H. Sorting of the yeast vacuolar-type, proton-translocating ATPase enzyme complex (V-ATPase) identification of a necessary and sufficient Golgi/endosomal retention signal in Stv1p (2012), J. Biol. Chem., 287, 19487-19500 .
Organisms: Saccharomyces cerevisiae, Saccharomyces cerevisiae SF838-1Dalpha
Natural substrates and products: ATP + H2O + H+[side 1] -> ADP + phosphate + H+[side 2] [Saccharomyces cerevisiae, Saccharomyces cerevisiae SF838-1Dalpha]
Inhibitors (-): Zn2+ [Saccharomyces cerevisiae]
Localisation: vacuole [Saccharomyces cerevisiae]
Variants: A49G/L87S/R246K/N268Y/V312F (the mutant is resistant towards zinc) [Saccharomyces cerevisiae]; A49T/R60S/W83R/Q132H/V163I/H236N/L296M/T338A (the mutant is resistant towards zinc) [Saccharomyces cerevisiae]; A49V/K362N/Q379R/I393V (the mutant is resistant towards zinc) [Saccharomyces cerevisiae]; D205V/D401Y/N415D (the mutant is resistant towards zinc) [Saccharomyces cerevisiae]; D46E/F50L/S198R/D217V/Y238F/K298E/T345A/T405M/L418P (the mutant is resistant towards zinc) [Saccharomyces cerevisiae]; E127V/A168T/L314Q/H344Y/H351Q (the mutant is resistant towards zinc) [Saccharomyces cerevisiae]; E76V/A79P/N164D/E340D/Q341K/H344Y/I403V (the mutant is resistant towards zinc) [Saccharomyces cerevisiae]; F50L/Q152L/F203L/L259S/E409D (the mutant is resistant towards zinc) [Saccharomyces cerevisiae]; H88L/I193S/Q209H/V303A/D337Y/I417N (the mutant is resistant towards zinc) [Saccharomyces cerevisiae]; H88L/Q150L/W257L/I304L/T324A (the mutant is resistant towards zinc) [Saccharomyces cerevisiae]; I86F (the mutant is resistant towards zinc) [Saccharomyces cerevisiae]; I86N/G212D (the mutant is resistant towards zinc) [Saccharomyces cerevisiae]; L43P/K121R (the mutant is resistant towards zinc) [Saccharomyces cerevisiae]; L47S/D146Y/Q379R (the mutant is resistant towards zinc) [Saccharomyces cerevisiae]; N117S/Q152L/L276M/F414S (the mutant is resistant towards zinc) [Saccharomyces cerevisiae]; N56T/P110H/I176V/L307I/N372D/N415D (the mutant is resistant towards zinc) [Saccharomyces cerevisiae]; N72I/N117S/I329M/N415D (the mutant is resistant towards zinc) [Saccharomyces cerevisiae]; Q98H/K299R/K310N/H351R/K362N/Q379K (the mutant is resistant towards zinc) [Saccharomyces cerevisiae]; R59G/L218I/N415D (the mutant is resistant towards zinc) [Saccharomyces cerevisiae]; T124S/T219A/I417N (the mutant is resistant towards zinc) [Saccharomyces cerevisiae]

Dong, Q.L.; Wang, C.R.; Liu, D.D.; Hu, D.G.; Fang, M.J.; You, C.X.; Yao, Y.X.; Hao, Y.J. MdVHA-A encodes an apple subunit A of vacuolar H+-ATPase and enhances drought tolerance in transgenic tobacco seedlings (2013), J. Plant Physiol., 170, 601-609 .
Organisms: Malus domestica
Natural substrates and products: ATP + H2O + H+[side 1] -> ADP + phosphate + H+[side 2]
Inhibitors (-): nitrate (more than 81% inhibition at 1 mM)
Function: physiological function (overexpression of subunit VHA-A confers transgenic tobacco seedlings with enhanced vacuole H+-ATPase activity and improved drought tolerance)
Expression: up-regulated (expression is induced by polyethylene glycol-mediated osmotic stress)
Localisation: vacuole
Source tissue: fruit; leaf; root; shoot; stem
Cloning: expressed in seedlings of Nicotiana tabacum cultivar NC89

Wang, Y.; Hou, Q.; Xiao, G.; Yang, S.; Di, C.; Si, J.; Zhou, R.; Ye, Y.; Zhang, Y.; Zhang, H. Selective ATP hydrolysis inhibition in F1Fo ATP synthase enhances radiosensitivity in non-small-cell lung cancer cells (A549) (2017), Oncotarget, 8, 53602-53612 .
Organisms: Homo sapiens
Natural substrates and products: ATP + H2O + 4 H+[side 1] <=> ADP + phosphate + 4 H+[side 2]
Inhibitors (-): BTB06584
Function: physiological function (the robust ATP-hydrolyzing activity occurs in ischemia for maintaining the transmembrane proton motive force of mitochondria inner membrane)
Expression: up-regulated (X-ray radiation enhances gene expression in mRNA and protein level of subunit ATP5alpha1)
Localisation: mitochondrion
Source tissue: A-549 cell; non-small cell lung cancer cell

Ward, J.M.; Sze, H. Proton transport activity of the purified vacuolar H-ATPase from oats direct stimulation by Cl (1992), Plant Physiol., 99, 925-931 .
Organisms: Avena sativa
Natural substrates and products: ATP + H2O + H+[side 1] -> ADP + phosphate + H+[side 2]
Metals and ions: Cl- (chloride stimulates both ATP hydrolysis by the purified ATPase and H+ pumping by the reconstituted ATPase in the presence of K+ and valinomycin)
Activators (+): gramicidin D; soybean phospholipid
Inhibitors (-): bafilomycin A1 (completely inhibited by less than 50 nM bafilomycin A1); not inhibited by azide or vanadate; N,N'-dicyclohexylcarbodiimide; NO3- (50 mM NO3- inhibits 90% of the hydrolytic activity, while H+ transport activity is decreased by 50%)
IC50: 0.000001 mM for bafilomycin A1 (at pH and °C)
Localisation: vacuolar membrane
Source tissue: root
Subunits: heterodecamer (x * 70000 + x * 60000 + x * 44000 + x * 42000 + x * 36000 + x * 32000 + x * 29000 + x * 16000 + x * 13000 + x * 12000, SDS-PAGE)
Molecular weight: 650000 Da (gel filtration)
Purification: Q-Sepharose column chromatography and Superdex 200 gel filtration

Subrtova, K.; Panicucci, B.; Zikova, A. ATPaseTb2, a unique membrane-bound FoF1-ATPase component, is essential in bloodstream and dyskinetoplastic trypanosomes (2015), PLoS Pathog., 11, e1004660 .
Organisms: Trypanosoma brucei
Natural substrates and products: ATP + H2O + 4 H+[side 1] -> ADP + phosphate + 4 H+[side 2]
Function: malfunction (silencing of subunit ATPase Tb2 inhibits cell growth by decreasing the mitochondrial membrane potential in bloodstream form of Trypanosoma brucei. Depletion of subunit ATPase Tb2 does not significantly alter ATP hydrolysis capabilities but affects cell growth, the mitochondrial membrane potential and FoF1-ATPase integrity in dyskinetoplastic Trypanosoma brucei evansi); metabolism (the enzyme energizes the inner mitochondrial membrane by coupling ATP hydrolysis with the exchange of ADP3- for ATP4- by the ATP/ADP carrier); physiological function (the membrane-bound ATPaseTb2 subunit is essential for maintaining normal growth and the mitochondrial membrane potential of dyskinetoplastic cells)
Localisation: mitochondrial membrane; mitochondrion
Subunits: x * 40000, subunit ATPaseTb2, SDS-PAGE

Vahidi, S.; Bi, Y.; Dunn, S.D.; Konermann, L. Load-dependent destabilization of the gamma-rotor shaft in FOF1 ATP synthase revealed by hydrogen/deuterium-exchange mass spectrometry (2016), Proc. Natl. Acad. Sci. USA, 113, 2412-2417 .
Organisms: Escherichia coli
Natural substrates and products: ADP + phosphate + 4 H+[side 2] <=> ATP + H2O + 4 H+[side 1] (the enzyme is a membrane-bound molecular motor that uses proton-motive force to drive the synthesis of ATP from ADP and phosphate. Reverse operation generates proton-motive force via ATP hydrolysis); ATP + H2O + 4 H+[side 1] <=> ADP + phosphate + 4 H+[side 2] (the enzyme is a membrane-bound molecular motor that uses proton-motive force to drive the synthesis of ATP from ADP and phosphate. Reverse operation generates proton-motive force via ATP hydrolysis)
Localisation: membrane

Kawasaki-Nishi, S.; Nishi, T.; Forgac, M. Arg-735 of the 100-kDa subunit a of the yeast V-ATPase is essential for proton translocation (2001), Proc. Natl. Acad. Sci. USA, 98, 12397-12402 .
Organisms: Saccharomyces cerevisiae, Saccharomyces cerevisiae MM112
Natural substrates and products: ATP + H2O + H+[side 1] -> ADP + phosphate + H+[side 2] [Saccharomyces cerevisiae, Saccharomyces cerevisiae MM112]
Localisation: vacuole [Saccharomyces cerevisiae]
Variants: R735A (the mutant is fully assembled but is totally devoid of proton transport and ATPase activity) [Saccharomyces cerevisiae]; R735C (the mutant is fully assembled but is totally devoid of proton transport and ATPase activity) [Saccharomyces cerevisiae]; R735E (the mutant is fully assembled but is totally devoid of proton transport and ATPase activity) [Saccharomyces cerevisiae]; R735K (the mutant, although completely inactive for proton transport, retains 24% of wild type ATPase activity) [Saccharomyces cerevisiae]; R735L (the mutant is fully assembled but is totally devoid of proton transport and ATPase activity) [Saccharomyces cerevisiae]; R735N (the mutant is fully assembled but is totally devoid of proton transport and ATPase activity) [Saccharomyces cerevisiae]; R735Q (the mutant is fully assembled but is totally devoid of proton transport and ATPase activity) [Saccharomyces cerevisiae]; R762A (the mutant retains full wild type ATPase activity and about 90% of wild type proton transport activity) [Saccharomyces cerevisiae]; R762K (the mutant retains about 80% of wild type ATPase activity and about 80% of wild type proton transport activity) [Saccharomyces cerevisiae]; R762L (the mutant retains about 75% of wild type ATPase activity and about 85% of wild type proton transport activity) [Saccharomyces cerevisiae]; R799A (the mutant is almost totally devoid of proton transport and ATPase activity) [Saccharomyces cerevisiae]; R799K (the mutant, which is almost completely inactive for proton transport, retains about 10% of wild type ATPase activity) [Saccharomyces cerevisiae]; R799L (the mutant is totally devoid of proton transport and ATPase activity) [Saccharomyces cerevisiae]
Subunits: x * 100000, subunit a, SDS-PAGE [Saccharomyces cerevisiae]

Khomochkin, A.P.; Onoiko, O.B.; Semenikhin, A.V.; Zolotareva, O.K. Reversible pH-dependent activation/inactivation of CF1-ATPase of spinach chloroplasts (2017), Ukr. Biochem. J., 89, 43-48 .
Organisms: Spinacia oleracea
Natural substrates and products: ATP + H2O + 4 H+[side 1] -> ADP + phosphate + 4 H+[side 2]
Metals and ions: Ca2+ (required); Mg2+ (required)
Activators (+): NaHCO3 (stimulator of Mg2+-ATPase activity of CF1. The rate of ATP hydrolysis increases significantly, when 1 mM NaHCO3 is added to the medium (pH 7.8))
Inhibitors (-): the addition of 0.05 mM acetazolamide has practically no effect on the rate of ATP hydrolysis
Localisation: chloroplast
Source tissue: leaf
Temperature range: 26-37 °C (the rate of ATP hydrolysis depends on temperature. Ca2+-ATPase activity is stimulated with bicarbonate both at 26°C and at 37°C. Mg2+-ATPase activity is stimulated with bicarbonate at 37°C)

Gao, X.; Mu, Z.; Yu, X.; Qin, B.; Wojdyla, J.; Wang, M.; Cui, S. Structural insight into conformational changes induced by ATP binding in a type III secretion-associated ATPase from Shigella flexneri (2018), Front. Microbiol., 9, 1468 .
Organisms: Shigella flexneri
Natural substrates and products: ATP + H2O + cellular protein[side 1] -> ADP + phosphate + cellular protein[side 2]
Metals and ions: Mg2+ (required)
kcat: 0.15 s-1 for ATP (at pH and °C)
Variants: C163V (the Walker A motif mutant exhibits a similar rate of ATP hydrolysis to the wild type enzyme); D249E (the mutation leads to abrogation of the ATPase activity); D308A (the mutant shows reduced activity compared to the wild type enzyme); D310A (the mutant shows reduced activity compared to the wild type enzyme); D313A (the mutation leads to abrogation of the ATPase activity); E307A (the mutant shows reduced activity compared to the wild type enzyme); F167A (the mutant shows reduced activity compared to the wild type enzyme); F311A (the mutant shows reduced activity compared to the wild type enzyme); K165A (the mutation leads to abrogation of the ATPase activity); L305A (the mutation leads to abrogation of the ATPase activity); L305D (the mutation leads to abrogation of the ATPase activity); L305I (the mutation leads to abrogation of the ATPase activity); L306A (the mutant shows reduced activity compared to the wild type enzyme); R350A (the mutation leads to abrogation of the ATPase activity)
Crystal structure: unliganded enzyme or in complex with ATPgammaS, hanging drop vapor diffusion method, using 0.1 M bicine, pH 8.0, 1.4 M ammonium sulfate, 10% (w/v) ethylene glycol, at 22°C
Cloning: expressed in Escherichia coli Rosetta (DE3) cells
Purification: Ni-NTA column chromatography, Hitrap Q column chromatography, and Superdex 75 gel filtration

Enzyme: EC 7.1.2.2: H+-transporting two-sector ATPase.
Kowalski-Chauvel 2012, Names used: F1-ATPase; F1FO-ATPase
Shah 2013, Names used: F1-ATPase
Watanabe 2014a, Names used: F1-ATPase [Bacillus sp. (in: Bacteria)]
Martin 2015, Names used: F1-ATPase; FoF1 ATP synthase
Skodova-Sverakova 2015, Names used: F1FO ATPase [Trypanosoma brucei]
Nam 2014, Names used: F1-ATPase; F1FO-ATP synthase
Watanabe 2014b, Names used: F1-ATPase [Bacillus sp. (in: Bacteria)]; F1FO-ATP synthase [Bacillus sp. (in: Bacteria)]
Ratajczak 2000, Names used: V-ATPase [Beta vulgaris, Hordeum vulgare, Nicotiana tabacum, Arabidopsis thaliana, Vigna radiata, Daucus carota, Solanum lycopersicum, Acer pseudoplatanus, Sorghum bicolor, Helianthus annuus, Gossypium hirsutum, Mesembryanthemum crystallinum, Atriplex nummularia, Sporobolus x townsendii]; vacuolar H+-translocating ATPase [Beta vulgaris, Hordeum vulgare, Nicotiana tabacum, Arabidopsis thaliana, Vigna radiata, Daucus carota, Solanum lycopersicum, Acer pseudoplatanus, Sorghum bicolor, Helianthus annuus, Gossypium hirsutum, Mesembryanthemum crystallinum, Atriplex nummularia, Sporobolus x townsendii]; vacuolar H+-transporting adenosine triphosphatase [Beta vulgaris, Hordeum vulgare, Nicotiana tabacum, Arabidopsis thaliana, Vigna radiata, Daucus carota, Solanum lycopersicum, Acer pseudoplatanus, Sorghum bicolor, Helianthus annuus, Gossypium hirsutum, Mesembryanthemum crystallinum, Atriplex nummularia, Sporobolus x townsendii]
Zharova 2017, Names used: FoF1H+-ATPase/synthase [Paracoccus denitrificans]
Sielaff 2018, Protein: atpC (P0A6E6) (epsilon subunit)
Sielaff 2018, Names used: FoF1-ATP synthase
Esparza-Molto 2017, Names used: H+-ATP synthase (the multisubunit complex is built by two major functional domains: the membrane-embedded Fo-ATPase (a and 8c subunits) and the membrane extrinsic catalytic F1-ATPase (3alpha, 3beta, gamma, delta and epsilon subunits) domains)
Ho 2008, Protein: A0A075 [Acanthus ebracteatus, Acanthus ebracteatus Vah1]
Ho 2008, Names used: V-ATPase [Acanthus ebracteatus]; vacuolar-type H+-ATPase [Acanthus ebracteatus]
Kish-Trier 2009, Protein: B subunit
Kish-Trier 2009, Names used: A-ATPase; A1A0-ATP synthase
Zhdanov 2017, Names used: FoF1 ATP synthase; matpase
Mendoza-Hoffmann 2018, Names used: F1FO-ATP synthase
Xu 2000, Names used: V-ATPase [Saccharomyces cerevisiae]; vacuolar H+-ATPase [Saccharomyces cerevisiae]; VMA8 (gene name, encoding subunit D) [Saccharomyces cerevisiae]; Vma8p (subunit D) [Saccharomyces cerevisiae]
Crider 2003, Names used: V-ATPase; V-pump; vacuolar-type H+-translocating ATPase
Finnigan 2012, Names used: Stv1p (subunit A) [Saccharomyces cerevisiae]; V-ATPase [Saccharomyces cerevisiae]; vacuolar-type, proton-translocating ATPase enzyme complex [Saccharomyces cerevisiae]
Dong 2013, Protein: cultivar Fuji
Dong 2013, Names used: vacuolar H+-ATPase; VHA-A (subunit A)
Wang 2017, Names used: ATP5alpha1 (subunit); F1FO-ATP synthase; F1FO-ATPase
Ward 1992, Names used: vacuolar H+-ATPase; vacuolar H+-pumping ATPase
Subrtova 2015, Names used: ATPaseTb2 (subunit); FoF1-ATPase
Vahidi 2016, Names used: FoF1; FoF1 ATP synthase
Kawasaki-Nishi 2001, Names used: V-ATPase [Saccharomyces cerevisiae]; vacuolar (H+)-ATPase [Saccharomyces cerevisiae]; Vph1p (subunit A) [Saccharomyces cerevisiae]
Khomochkin 2017, Names used: cf1 (catalytic subunit of chloroplast ATPase); CF1-ATPase; coupling factor CF1
Gao 2018, Protein: sctN (P0A1C1)
Gao 2018, Names used: Spa47 (surface presentation antigens 47); T3SS ATPase; type III secretion-associated ATPase